Possible Homo sapiens genes, matched automatically to the figure's text: TUB, C5, KLHL27

Caption: The biosynthesis pathways of isoprenoids and the biosensors that are responsive to isoprenoids and their precursors. (a) The mevalonate (MVA)-responsive biosensors. The MVA auxotroph strain survived only when the MVA was supplied. Otherwise, the absence of isopentenyl diphosphate (IPP) and dimethylallyl diphosphate (DMAPP) will cause growth defects. The AraC variant AraC-mev was able to inhibit the corresponding promoter and can be depressed by MVA. (b) The IPP-responsive biosensor. The engineered AraC was coupled with Idi enzyme and can activate the transcription of the corresponding promoter. The activation process was inhibited by IPP. The downstream MutD5 is a mutator; when the mutations which enhance IPP supply were generated, the expression of the mutator will be inhibited. (c) The farnesyl diphosphate (FPP)-responsive biosensors. PgadE was identified to be inhibited by FPP, while PyrbL and PrstA were identified to be activated by FPP. These biosensors have been applied to regulate the MVA pathways and screen for high producers. (d) The geranylgeranyl diphosphate (GGPP)-responsive biosensor. crtR is a repressor to the corresponding promoter and can be released with the binding of GGPP. This biosensor has the potential to regulate downstream carotenoid biosynthesis. (e) The Isoprene-responsive biosensor. TubT activates the transcription of the corresponding promoter with the binding of isoprene. (f) Bicyclic monoterpenes-responsive biosensor. The transcriptional repressor CamR was engineered to respond to some bicyclic monoterpenes. G-3-P, glycerol-3-phosphate; PYR, pyruvate
Paper: Application of Metabolite-Responsive Biosensors for Plant Natural Products Biosynthesis. Jianli Zhang, et al. Biosensors (Basel). 2023 Jun;13(6). PMC10296705, F2
Pathway figure: Biosynthesis pathways of isoprenoids and the biosensors that are responsive to isoprenoids and their precursors
